N-Demethyl-desepoxyansamitocin P-3 (cpd21370) in ModelSEED biochemistry

formula C31H41ClN2O8, charge 0, mass 604.0; SMILES COc1cc2cc(c1Cl)NC(=O)C[C@H](OC(=O)C(C)C)/C(C)=C/[C@H](C)[C@@H]1C[C@@](O)(NC(=O)O1)[C@H](OC)/C=C/C=C(\C)C2; InChIKey DLTOOYADBZDSAS-OBOKIMRTSA-N

Synonyms: N-demethyl--4,5-desepoxy-ansamitocin P-3; N-Demethyl-desepoxy-AP-3

KEGG C20137; MetaCyc CPD-25394

Formed in:
- Isobutyryl-CoA + N-Demethyl-desepoxymaytansinol <=> CoA + N-Demethyl-desepoxyansamitocin P-3 (rxn16695)
Consumed in:
- N-Demethyl-desepoxyansamitocin P-3 <=> N-Demethylansamitocin P-3 (rxn16696)
- NADPH + O2 + H+ + N-Demethyl-desepoxyansamitocin P-3 => H2O + NADP + N-Demethylansamitocin P-3 (rxn57125)